A KEGG ortholog group

Name of this ortholog: kunzeaol synthase
KEGG ortholog K21986
Symbol: TPS2
EC: 4.2.3.143
